1-(5-Phosphoribosyl)imidazole-4-acetate (cpd02709) in ModelSEED biochemistry

formula C10H12N2O9P-3, charge -3, mass 336.0; SMILES O=C([O-])Cc1cn([C@@H]2O[C@H](COP(=O)([O-])[O-])[C@@H](O)[C@H]2O)cn1; InChIKey RDQUQBHPMYFYMX-PEBGCTIMSA-K

KEGG C04437; MetaCyc 1-5-PHOSPHORIBOSYLIMIDAZOLE-4-ACETATE

Formed in:
- H2O + ATP + PRPP + 4-Imidazoleacetate => ADP + Phosphate + PPi + 1-(5-Phosphoribosyl)imidazole-4-acetate (rxn02855, EC 6.3.4.8)
Consumed in:
- H2O + 1-(5-Phosphoribosyl)imidazole-4-acetate <=> Phosphate + (1-Ribosylimidazole)-4-acetate (rxn03090)